OIP5 (Opa interacting protein 5)
Homo sapiens, CollecTRI2

Regulator class: candidate transcription cofactor
Content: signed links from curated resources and from text mining of abstracts (ExTRI2); counts in brackets are statements of an increase or a decrease

Activated targets (8):
- AKT1 (AKT serine/threonine kinase 1): ExTRI2; PMID 30816485, 28184024
- IDH2 (isocitrate dehydrogenase (NADP(+)) 2): ExTRI2; PMID 34513821
- JAK2 (Janus kinase 2): ExTRI2; PMID 30720169
- NFIB (nuclear factor I B): ExTRI2; PMID 32706064
- NGFR (nerve growth factor receptor): ExTRI2; PMID 36917808
- PLK1 (polo like kinase 1): ExTRI2; PMID 34503297
- STAT3 (signal transducer and activator of transcription 3): ExTRI2; PMID 30720169
- TUB (TUB bipartite transcription factor): ExTRI2; PMID 33577845

Repressed targets (3):
- GAK (cyclin G associated kinase): ExTRI2; PMID 28472763
- MIR1245A (microRNA 1245a): ExTRI2; PMID 34513821
- NOTCH1 (notch receptor 1): ExTRI2; PMID 27916718

Targets with no sign in the literature, given a positive sign by the database's default rules (7):
- ACSL1 (acyl-CoA synthetase long chain family member 1): ExTRI2; PMID 36661650
- RAC1 (Rac family small GTPase 1): ExTRI2; PMID 30816485
- CHEK1 (checkpoint kinase 1): ExTRI2; PMID 30816485
- MIR140 (microRNA 140): ExTRI2; PMID 29901136
- BMPR2 (bone morphogenetic protein receptor type 2): ExTRI2; PMID 30816485
- NCK2 (NCK adaptor protein 2): ExTRI2; PMID 37292517
- NANOG (Nanog homeobox): ExTRI2; PMID 29728583
